Glycan: (Gal)2 (GalNAc)2 (Neu5Ac)1
KEGG glycan G05809

Properties
Mass: 1039.9
Composition: (Gal)2 (GalNAc)2 (Neu5Ac)1

Cross-references
CCSD
GlyTouCan: G90852CC
JCGGDB: JCGG-STR011936
